MNXR203604: reaction in the MetaNetX namespace

Reaction: D-mannitol (MNXM1104590) + (S,S)-drim-8-en-11-yl diphosphate (MNXM1411851) = diphosphate (MNXM11) + sporulositol A (MNXM1388528)
Mass and charge balanced.
Compounds:
- D-mannitol (MNXM1104590; chebi:16899), C6H14O6, charge 0, SMILES OC[C@@H](O)[C@@H](O)[C@H](O)[C@H](O)CO
- (S,S)-drim-8-en-11-yl diphosphate (MNXM1411851; chebi:231796), C15H25O7P2, charge -3, SMILES CC1=C(COP(=O)([O-])OP(=O)([O-])[O-])[C@@]2(C)CCCC(C)(C)[C@@H]2CC1
- diphosphate (MNXM11; chebi:33019), HO7P2, charge -3, SMILES [H]OP(=O)([O-])OP(=O)([O-])[O-]
- sporulositol A (MNXM1388528; chebi:206556), C21H38O6, charge 0, SMILES CC1=C(CO[C@@H]([C@H](O)[C@H](O)CO)[C@H](O)CO)[C@@]2(C)CCCC(C)(C)[C@@H]2CC1

The same reaction in each source database:
- Rhea 82587: (S,S)-drim-8-en-11-yl diphosphate + D-mannitol = sporulositol A + diphosphate
